Proctor2017- Role of microRNAs in osteoarthritis (Negative Feedback By MicroRNA) (BioModels BIOMD0000000864)

Organism: Homo sapiens
Publication: PMID 29095952
Annotated as: NCIT:C3293, NCIT:C25966

Proctor2017- Role of microRNAs in osteoarthritis (Negative Feedback By MicroRNA)
This model is described in the article:
Computer simulation models as a tool to investigate the role of microRNAs in osteoarthritis.
Proctor CJ, Smith GR.
PLoS ONE 2017; 12(11): e0187568
Abstract:
The aim of this study was to show how computational models can be used to increase our understanding of the role of microRNAs in osteoarthritis (OA) using miR-140 as an example. Bioinformatics analysis and experimental results from the literature were used to create and calibrate models of gene regulatory networks in OA involving miR-140 along with key regulators such as NF-?B, SMAD3, and RUNX2. The individual models were created with the modelling standard, Systems Biology Markup Language, and integrated to examine the overall effect of miR-140 on cartilage homeostasis. Down-regulation of miR-140 may have either detrimental or protective effects for cartilage, indicating that the role of miR-140 is complex. Studies of individual networks in isolation may therefore lead to different conclusions. This indicated the need to combine the five chosen individual networks involving miR-140 into an integrated model. This model suggests that the overall effect of miR-140 is to change the response to an IL-1 stimulus from a prolonged increase in matrix degrading enzymes to a pulse-like response so that cartilage degradation is temporary. Our current model can easily be modified and extended as more experimental data become available about the role of miR-140 in OA. In addition, networks of other microRNAs that are important in OA could be incorporated. A fully integrated model could not only aid our understanding of the mechanisms of microRNAs in ageing cartilage but could also provide a useful tool to investigate the effect of potential interventions to prevent cartilage loss.

Compartments: cell (size 1)

Species
- miR: initial 0
- miR_gene: initial 2
- miR_gene_TF1: initial 0
- Signal: initial 0
- TF1: initial 0
- TF1_mRNA: initial 0
- Sink: initial 0; fixed

Reactions
1. miR_gene_TF1_binding: miR_gene + TF1 => miR_gene_TF1
   rate = cell * Function_for_miR_gene_TF1_binding(TF1, cell, kbinTF1miRgene, miR_gene)
2. miR_gene_TF1_release: miR_gene_TF1 => miR_gene + TF1
   rate = cell * Function_for_miR_gene_TF1_release(cell, krelTF1miRgene, miR_gene_TF1)
3. miR_synthesis: miR_gene_TF1 => miR_gene_TF1 + miR
   rate = cell * Function_for_miR_synthesis(cell, ksynMiR, miR_gene_TF1)
4. miR_degradation: miR => Sink
   rate = cell * Function_for_miR_degradation(cell, kdegMiR, miR)
5. TF1_transcription: Signal => Signal + TF1_mRNA
   rate = cell * Function_for_TF1_transcription(Signal, cell, ksynTF1mRNA)
6. TF1_mRNA_degradation: TF1_mRNA => Sink
   rate = cell * Function_for_TF1_mRNA_degradation(TF1_mRNA, cell, kdegTF1mRNA)
7. TF1_mRNA_degradation_via_miR: TF1_mRNA + miR => miR
   rate = cell * Function_for_TF1_mRNA_degradation_via_miR(TF1_mRNA, cell, kdegTF1mRNAbyMiR, miR)
8. TF1_translation: TF1_mRNA => TF1_mRNA + TF1
   rate = cell * Function_for_TF1_translation(TF1_mRNA, cell, ksynTF1)
9. TF1_degradation: TF1 => Sink
   rate = cell * Function_for_TF1_degradation(TF1, cell, kdegTF1)

Functions
- Function_for_miR_degradation(cell, kdegMiR, miR) = kdegMiR * miR * cell / cell
- Function_for_miR_gene_TF1_binding(TF1, cell, kbinTF1miRgene, miR_gene) = kbinTF1miRgene * miR_gene * cell * TF1 * cell / cell
- Function_for_miR_gene_TF1_release(cell, krelTF1miRgene, miR_gene_TF1) = krelTF1miRgene * miR_gene_TF1 * cell / cell
- Function_for_TF1_transcription(Signal, cell, ksynTF1mRNA) = ksynTF1mRNA * Signal * cell / cell
- Function_for_TF1_mRNA_degradation(TF1_mRNA, cell, kdegTF1mRNA) = kdegTF1mRNA * TF1_mRNA * cell / cell
- Function_for_TF1_mRNA_degradation_via_miR(TF1_mRNA, cell, kdegTF1mRNAbyMiR, miR) = kdegTF1mRNAbyMiR * TF1_mRNA * cell * miR * cell / cell
- Function_for_TF1_translation(TF1_mRNA, cell, ksynTF1) = ksynTF1 * TF1_mRNA * cell / cell
- Function_for_TF1_degradation(TF1, cell, kdegTF1) = kdegTF1 * TF1 * cell / cell
- Function_for_miR_synthesis(cell, ksynMiR, miR_gene_TF1) = ksynMiR * miR_gene_TF1 * cell / cell

Parameters
kbinTF1miRgene = 0.005; kdegMiR = 0.008; kdegTF1 = 0.005; kdegTF1mRNA = 0.0001; kdegTF1mRNAbyMiR = 0.001; krelTF1miRgene = 5; ksynMiR = 5; ksynTF1 = 0.05; ksynTF1mRNA = 10

Events
- ActivateSignal: when time > 3600, set Signal = 1 / cell